Fosl2 mouse PMID:17607691
Organism: Mus musculus
Type: Gene Ontology causal activity model

Activities:
1. activity of Fosl2 [mutant phenotype: PMID 17607691]
   is causally upstream of or within multicellular organism growth [mutant phenotype: PMID 17607691]

Gene products: Fosl2